Glycan: (Man)2 (Ino-P)1
KEGG glycan G11300

## Properties
Mass: 324.3 (Ino-P)
Composition: (Man)2 (Ino-P)1

## Cross-references
GlyTouCan: G00891MP
JCGGDB: JCGG-STR019256

## References
Jennemann R et al. Glycoinositolphosphosphingolipids (basidiolipids) of higher mushrooms. Eur J Biochem 268:1190-205 (2001) PMID:11231270
